MNXR169118: reaction in the MetaNetX namespace

Reaction: N-acetylneuraminate (MNXM1106046) + ganglioside GA2 (d18:1(4E)/18:0) (MNXM1368989) = ganglioside GM2 (d18:1(4E)/18:0) (MNXM1363950) + H2O (WATER)
Mass and charge balanced.
Compounds:
- N-acetylneuraminate (MNXM1106046; chebi:35418), C11H18NO9, charge -1, SMILES CC(=O)N[C@H]1[C@H]([C@H](O)[C@H](O)CO)OC(O)(C(=O)[O-])C[C@@H]1O
- ganglioside GA2 (d18:1(4E)/18:0) (MNXM1368989; chebi:78486), C56H104N2O18, charge 0, SMILES CCCCCCCCCCCCC/C=C/[C@@H](O)[C@H](CO[C@@H]1O[C@H](CO)[C@@H](O[C@@H]2O[C@H](CO)[C@H](O[C@@H]3O[C@H](CO)[C@H](O)[C@H](O)[C@H]3NC(C)=O)[C@H](O)[C@H]2O)[C@H](O)[C@H]1O)NC(=O)CCCCCCCCCCCCCCCCC
- ganglioside GM2 (d18:1(4E)/18:0) (MNXM1363950; chebi:78485), C67H120N3O26, charge -1, SMILES CCCCCCCCCCCCC/C=C/[C@@H](O)[C@H](CO[C@@H]1O[C@H](CO)[C@@H](O[C@@H]2O[C@H](CO)[C@H](O[C@@H]3O[C@H](CO)[C@H](O)[C@H](O)[C@H]3NC(C)=O)[C@H](O[C@]3(C(=O)[O-])C[C@H](O)[C@@H](NC(C)=O)[C@H]([C@H](O)[C@H](O)CO)O3)[C@H]2O)[C@H](O)[C@H]1O)NC(=O)CCCCCCCCCCCCCCCCC
- H2O (WATER; mnx:WATER), H2O, charge 0, SMILES [H]O[H]

The same reaction in each source database:
- Rhea 47920: ganglioside GM2 (d18:1(4E)/18:0) + H2O = ganglioside GA2 (d18:1(4E)/18:0) + N-acetylneuraminate
